Ethotoin Action Pathway (SMP0126273, PW127862)

Organism: Homo sapiens
Category: Drug Action

Description:
Ethotoin is a hydantoin antiepileptic used to control tonic-clonic and complex partial seizures that can be found under the brand name Peganone. Ethotoin is a hydantoin derivative and anticonvulsant. Ethotoin exerts an antiepileptic effect without causing general central nervous system depression. The mechanism of action is probably very similar to that of phenytoin. The latter drug appears to stabilize rather than to raise the normal seizure threshold, and to prevent the spread of seizure activity rather than to abolish the primary focus of seizure discharges. The mechanism of action is probably very similar to that of phenytoin. The latter drug appears to stabilize rather than to raise the normal seizure threshold, and to prevent the spread of seizure activity rather than to abolish the primary focus of seizure discharges. Ethotoin inhibits nerve impulses in the motor cortex by lowering sodium ion influx, limiting tetanic stimulation. Some side effects of using ethotoin may include agitation, irritability, chest pain, and fever.

Proteins:
Glutamate receptor 1 (GRIA1, P42261); Glutamate receptor 2 (GRIA2, P42262); Glutamate [NMDA] receptor subunit epsilon-1 (GRIN2A, Q12879); Glutamate [NMDA] receptor subunit zeta-1 (GRIN1, Q05586); Glutamate [NMDA] receptor subunit epsilon-3 (GRIN2C, Q14957); Glutamate [NMDA] receptor subunit epsilon-2 (GRIN2B, Q13224); Glutamate [NMDA] receptor subunit epsilon-4 (GRIN2D, O15399); Glutamate [NMDA] receptor subunit 3A (GRIN3A, Q8TCU5); Glutamate [NMDA] receptor subunit 3B (GRIN3B, O60391); Sodium channel protein type 5 subunit alpha (SCN5A, Q14524); Potassium voltage-gated channel subfamily D member 2 (KCND2, Q9NZV8); Kv channel-interacting protein 2 (KCNIP2, Q9NS61); Voltage-dependent P/Q-type calcium channel subunit alpha-1A (CACNA1A, O00555); Voltage-dependent L-type calcium channel subunit beta-1 (CACNB1, Q02641); Voltage-dependent calcium channel subunit alpha-2/delta-2 (CACNA2D2, Q9NY47); Voltage-dependent T-type calcium channel subunit alpha-1H (CACNA1H, O95180); Voltage-dependent T-type calcium channel subunit alpha-1G (CACNA1G, O43497)

Compounds and other labels in the diagram:
Calcium; Ethotoin; Inhibition; Potassium; Sodium

References:
PMID 29126136, PMID 1331778, PMID 9843794, PMID 10470851, PMID 10551270, PMID 11287421, PMID 10676964, PMID 11263977, PMID 11176968, PMID 10049321, PMID 8898206, PMID 1385409, PMID 1309651, PMID 7916667, PMID 9880589, PMID 10766861, PMID 10762351, PMID 1652753, PMID 1320959, PMID 1311100